MNXR116740: D-galacturonate reductase

Reaction: H(+) (MNXM1) + aldehydo-D-galacturonate (MNXM736226) + NADPH (MNXM738702) = NADP(+) (MNXM5) + L-galactonate (MNXM636)
Mass and charge balanced.
Compounds:
- H(+) (MNXM1; mnx:PROTON), H, charge 1, SMILES [H+]
- aldehydo-D-galacturonate (MNXM736226; chebi:12952), C6H9O7, charge -1, SMILES O=C[C@H](O)[C@@H](O)[C@@H](O)[C@H](O)C(=O)[O-]
- NADPH (MNXM738702; chebi:57783), C21H26N7O17P3, charge -4, SMILES NC(=O)C1=CN([C@@H]2O[C@H](COP(=O)([O-])OP(=O)([O-])OC[C@H]3O[C@@H](N4C=NC5=C4N=CN=C5N)[C@H](OP(=O)([O-])[O-])[C@@H]3O)[C@@H](O)[C@H]2O)C=CC1
- NADP(+) (MNXM5; chebi:58349), C21H25N7O17P3, charge -3, SMILES NC(=O)C1=CC=C[N+]([C@@H]2O[C@H](COP(=O)([O-])OP(=O)([O-])OC[C@H]3O[C@@H](N4C=NC5=C4N=CN=C5N)[C@H](OP(=O)([O-])[O-])[C@@H]3O)[C@@H](O)[C@H]2O)=C1
- L-galactonate (MNXM636; chebi:53071), C6H11O7, charge -1, SMILES O=C([O-])[C@@H](O)[C@H](O)[C@H](O)[C@@H](O)CO
EC numbers: 1.1.1.365 (D-galacturonate reductase)

The same reaction in each source database:
- MetaCyc RXN-11151: L-galactonate + NADP+ <= aldehydo-D-galacturonate + NADPH + H+
- Rhea 26345: L-galactonate + NADP(+) = aldehydo-D-galacturonate + NADPH + H(+)
